ModelSEED biochemistry: EC 2.6.1 (part 3 of 4)

359 reactions.

2-Oxoglutarate + L-3-Amino-isobutyrate <=> L-Glutamate + 3-Oxo-2-methylpropanoate
  L-3-amino-isobutanoate:2-oxoglutarate aminotransferase, rxn02926; EC 2.6.1.22; dG'0 -0.4 +/- 0.5 kcal/mol (eQuilibrator); KEGG R04188; MetaCyc 2.6.1.22-RXN; Rhea 13993, 13994, 13995, 13996; also called (S)-3-amino-2-methylpropanoate:2-oxoglutarate aminotransferase; (S)-3-amino-2-methylpropionate transaminase; L-3-aminoisobutyrate transaminase; L-3-aminoisobutyric aminotransferase
2-Oxoglutarate + L-3-Amino-isobutyrate <=> L-Glutamate + (S)-Methylmalonate semialdehyde
  L-3-amino-isobutanoate:2-oxoglutarate aminotransferase, rxn39450; EC 2.6.1.22; dG'0 -0.1 +/- 0.5 kcal/mol (eQuilibrator); KEGG R04188; MetaCyc 2.6.1.22-RXN
2-Oxoglutarate + 4-Hydroxy-L-glutamate <=> L-Glutamate + 4-Hydroxy-2-oxoglutarate
  4-Hydroxy-L-glutamate:2-oxoglutarate aminotransferase, rxn02339; EC 2.6.1.23; dG'0 -2.6 +/- 0.6 kcal/mol (eQuilibrator); KEGG R03266; Rhea 10480, 10481, 10482, 10483; also called EHGLAT; L-erythro-4-Hydroxyglutamate-2-oxoglutarateaminotransferase
2-Oxoglutarate + L-erythro-4-Hydroxyglutamate <=> L-Glutamate + 4-Hydroxy-2-oxoglutarate
  4-hydroxy-L-glutamate:2-oxoglutarate aminotransferase, rxn18921; EC 2.6.1.23; dG'0 -2.6 +/- 0.6 kcal/mol (eQuilibrator); MetaCyc 4-HYDROXYGLUTAMATE-AMINOTRANSFERASE-RXN; BiGG EHGLAT, EHGLATm, EHGLATp; also called 4-hydroxyglutamate aminotransferase; 4-hydroxyglutamate transaminase; L-erythro-4-Hydroxyglutamate:2-oxoglutarate aminotransferase
2-Oxoglutarate + L-erythro-4-Hydroxyglutamate <=> L-Glutamate + 4-Hydroxy-2-oxoglutarate
  L-erythro-4-Hydroxyglutamate:2-oxoglutarate aminotransferase, mitochondrial, rxn30371; EC 2.6.1.23; dG'0 -2.6 +/- 0.6 kcal/mol (eQuilibrator); MetaCyc 4-HYDROXYGLUTAMATE-AMINOTRANSFERASE-RXN; BiGG EHGLAT, EHGLATm, EHGLATp; also called 4-hydroxy-L-glutamate:2-oxoglutarate aminotransferase; 4-hydroxyglutamate aminotransferase; 4-hydroxyglutamate transaminase; L-erythro-4-Hydroxyglutamate:2-oxoglutarate aminotransferase; obsolete duplicate of rxn18921, rxn30372
2-Oxoglutarate + L-erythro-4-Hydroxyglutamate <=> L-Glutamate + 4-Hydroxy-2-oxoglutarate
  L-erythro-4-Hydroxyglutamate:2-oxoglutarate aminotransferase, peroxisomal, rxn30372; EC 2.6.1.23; dG'0 -2.6 +/- 0.6 kcal/mol (eQuilibrator); MetaCyc 4-HYDROXYGLUTAMATE-AMINOTRANSFERASE-RXN; BiGG EHGLAT, EHGLATm, EHGLATp; also called 4-hydroxy-L-glutamate:2-oxoglutarate aminotransferase; 4-hydroxyglutamate aminotransferase; 4-hydroxyglutamate transaminase; L-erythro-4-Hydroxyglutamate:2-oxoglutarate aminotransferase; obsolete duplicate of rxn18921, rxn30371
2-Oxoglutarate + L-Diiodotyrosine <=> L-Glutamate + 3,5-Diiodo-4-hydroxyphenylpyruvate
  3,5-Diiodo-L-tyrosine:2-oxoglutarate aminotransferase, rxn02294; EC 2.6.1.24; dG'0 -0.7 +/- 0.6 kcal/mol (eQuilibrator); KEGG R03207; MetaCyc DIIODOTYROSINE-AMINOTRANSFERASE-RXN; Rhea 19781, 19782, 19783, 19784; also called diiodotyrosine aminotransferase; diiodotyrosine transaminase; halogenated tyrosine aminotransferase; halogenated tyrosine transaminase
2-Oxoglutarate + T3 <=> L-Glutamate + 3,5,3'-Triiodothyropyruvate
  L-3,5,3'-Triiodothyronine:2-oxoglutarate aminotransferase, rxn02778; EC 2.6.1.26; dG'0 -1.7 +/- 0.5 kcal/mol (eQuilibrator); KEGG R03952; MetaCyc THYROID-HORMONE-AMINOTRANSFERASE-RXN; Rhea 19133, 19134, 19135, 19136; also called 3,5-dinitrotyrosine transaminase; thyroid hormone aminotransferase; thyroid-hormone transaminase
2-Oxoglutarate + L-Tryptophan <=> L-Glutamate + Indolepyruvate
  L-Tryptophan:2-oxoglutarate aminotransferase, rxn00483; EC 2.6.1.27; KEGG R00684; MetaCyc TRYPTOPHAN-AMINOTRANSFERASE-RXN; BiGG TRPTA; Rhea 14093, 14094, 14095, 14096; also called 5-hydroxytryptophan-ketoglutaric transaminase; L-phenylalanine-2-oxoglutarate aminotransferase; L-tryptophan aminotransferase; L-tryptophan transaminase
2-Oxoglutarate + 5-Hydroxy-L-tryptophan <=> L-Glutamate + 5-Hydroxyindolepyruvate
  5-Hydroxy-L-tryptophan:2-oxoglutarate aminotransferase, rxn01947; EC 2.6.1.27; dG'0 -1.6 +/- 0.5 kcal/mol (eQuilibrator); KEGG R02700
2-Oxoglutarate + 5-Hydroxykynurenine <=> 4-(2-Amino-5-hydroxyphenyl)-2,4-dioxobutanoate + Amino acid
  5-Hydroxykynurenine:2-oxoglutarate aminotransferase, rxn06810; EC 2.6.1.27; not balanced as written (MI:C:-3/H:-4/O:-2/R:1|CI:1)
2-Oxoglutarate + L-Tryptophan <=> L-Glutamate + Indolepyruvate
  TRYPTOPHAN-AMINOTRANSFERASE-RXN.e, rxn38818; EC 2.6.1.27; KEGG R00684; MetaCyc TRYPTOPHAN-AMINOTRANSFERASE-RXN; BiGG TRPTA; Rhea 14093, 14094, 14095, 14096; also called 5-hydroxytryptophan-ketoglutaric transaminase; L-Tryptophan:2-oxoglutarate aminotransferase; L-phenylalanine-2-oxoglutarate aminotransferase; L-tryptophan aminotransferase; obsolete duplicate of rxn00483
L-Tryptophan + Phenylpyruvate <=> L-Phenylalanine + Indolepyruvate
  L-Tryptophan:phenylpyruvate aminotransferase, rxn01002; EC 2.6.1.28; KEGG R01376; MetaCyc 2.6.1.28-RXN; Rhea 13741, 13742, 13743, 13744; also called L-tryptophan-alpha-ketoisocaproate aminotransferase; tryptophan-phenylpyruvate transaminase
L-Phenylalanine + 4-methylthio 2-oxobutyrate <=> L-Methionine + Phenylpyruvate
  methionine--phenylpyruvate transaminase, rxn11200; EC 2.6.1.28; dG'0 2.0 +/- 0.7 kcal/mol (eQuilibrator); MetaCyc RXN-7708; also called Aminotransferase
2-Oxoglutarate + Putrescine <=> L-Glutamate + 4-Aminobutanal
  putrescine:2-oxoglutarate aminotransferase, rxn00856; EC 2.6.1.29, 2.6.1.82; dG'0 0.7 +/- 0.5 kcal/mol (eQuilibrator); KEGG R01155; MetaCyc PUTTRANSAM-RXN; BiGG PTRCTA; Rhea 23816, 23817, 23818, 23819; also called Putrescine Transaminase
2-Oxoglutarate + alpha,omega-Diamine <=> L-Glutamate + omega-Aminoaldehyde
  diamine:2-oxoglutarate aminotransferase, rxn07225; EC 2.6.1.29; KEGG R07275
2-Oxoglutarate + Aliphatic-Alpha-Omega-Diamines <=> L-Glutamate + Aliphatic-Omega-Amino-Aldehydes
  amine transaminase, rxn19473; EC 2.6.1.29; MetaCyc DIAMTRANSAM-RXN; also called amine-ketoacid transaminase; diamine aminotransferase; diamine transaminase; diamine-ketoglutaric transaminase; not balanced as written (CPDFORMERROR)
Pyruvate + PM <=> L-Alanine + Pyridoxal
  Pyridoxamine:pyruvate aminotransferase, rxn01253; EC 2.6.1.30; dG'0 -0.1 +/- 0.0 kcal/mol (openTECR); KEGG R01712; MetaCyc 2.6.1.30-RXN; Rhea 12841, 12842, 12843, 12844; also called pyridoxamine-pyruvate transaminase; pyridoxamine-pyruvic transaminase
Oxaloacetate + PM <=> L-Aspartate + Pyridoxal
  Pyridoxamine:oxaloacetate aminotransferase, rxn01254; EC 2.6.1.31; KEGG R01713; MetaCyc PYROXALTRANSAM-RXN; Rhea 10844, 10845, 10846, 10847; also called pyridoxamine-oxaloacetate transaminase
L-Valine + 3MOP <=> 3-Methyl-2-oxobutanoate + L-Isoleucine
  Valine:(S)-3-methyl-2-oxopentanoate aminotransferase, rxn01577; EC 2.6.1.32; KEGG R02200; MetaCyc 2.6.1.32-RXN; Rhea 11468, 11469, 11470, 11471; also called L-valine:(S)-3-methyl-2-oxopentanoate aminotransferase; Valine--3-methyl-2-oxovalerate aminotransferase; Valine--isoleucine aminotransferase; Valine--isoleucine transaminase
L-Valine + 3MOP <=> 3-Methyl-2-oxobutanoate + L-Isoleucine
  Valine--isoleucine aminotransferase, rxn27521; EC 2.6.1.32; KEGG R02200; MetaCyc 2.6.1.32-RXN; Rhea 11468, 11469, 11470, 11471; also called L-valine:(S)-3-methyl-2-oxopentanoate aminotransferase; Valine--3-methyl-2-oxovalerate aminotransferase; Valine--isoleucine transaminase; Valine:(S)-3-methyl-2-oxopentanoate aminotransferase; obsolete duplicate of rxn01577
3MOP + Valine <=> 3-Methyl-2-oxobutanoate + Isoleucine
  Valine--Isoleucine Transaminase, rxn33938; EC 2.6.1.32; dG'0 -0.0 +/- 0.0 kcal/mol (eQuilibrator)
CoA + 2-Oxoglutarate + H+ + dTDP-4-acetamido-4,6-dideoxy-D-glucose <=> Acetyl-CoA + L-Glutamate + dTDP-4-oxo-6-deoxy-D-glucose
  dTDP-4-acetamido-4,6-dideoxy-D-glucose:2-oxoglutarate aminotransferase, rxn01998; EC 2.6.1.33; dG'0 1.0 +/- 0.7 kcal/mol (eQuilibrator); KEGG R02772; also called aminotransferase; dTDP-4-acetamido-4,6-dideoxy-D-glucose:2-oxoglutarate
2-Oxoglutarate + dTDP-4-amino-4,6-dideoxy-D-glucose <=> L-Glutamate + dTDP-4-oxo-6-deoxy-D-glucose
  dTDP-4-amino-4,6-dideoxy-D-glucose:2-oxoglutarate aminotransferase, rxn01999; EC 2.6.1.33; dG'0 -0.4 +/- 0.0 kcal/mol (openTECR); KEGG R02773; MetaCyc 2.6.1.33-RXN; also called TDP-4-keto-6-deoxy-D-glucose transaminase; dTDP-4-amino-4,6-dideoxy-D-glucose transaminase; thymidine diphospho-4-amino-4,6-dideoxyglucose aminotransferase; thymidine diphospho-4-amino-6-deoxyglucose aminotransferase
2-Oxoglutarate + UDP-2-acetamido-4-amino-2,4,6-trideoxyglucose <=> L-Glutamate + UDP-2-acetamido-4-dehydro-2,6-dideoxyglucose
  UDP-2-acetamido-4-amino-2,4,6-trideoxyglucose:2-oxoglutarate aminotransferase, rxn03122; EC 2.6.1.34, 2.6.1.91; dG'0 -6.6 +/- 0.6 kcal/mol (eQuilibrator); KEGG R04529; MetaCyc 2.6.1.34-RXN; also called UDP-2-acetamido-4-amino-2,4,6-trideoxyglucose transaminase; UDP-2-acetamido-4-amino-2,4,6-trideoxyglucose:2-oxoglutarate; UDP-4-amino-4,6-dideoxy-N-acetyl-alpha-D-glucosamine:2-oxoglutarate aminotransferase; aminotransferase
2-Oxoglutarate + UDP-4-amino-4,6-dideoxy-alpha-D-N-acetyl-D-glucosamine <=> L-Glutamate + UDP-2-acetamido-2,6-dideoxy-alpha-D-xylo-4-hexulose
  UDP-4-amino-4,6-dideoxy-alpha-D-N-acetyl-D-glucosamine:2-oxoglutarate aminotransferase, rxn23192; EC 2.6.1.34, 2.6.1.91; dG'0 -6.6 +/- 0.6 kcal/mol (eQuilibrator); MetaCyc RXN-12812; Rhea 31663, 31664, 31665, 31666; also called PglE; UDP-4-amino-4,6-dideoxy-alpha-D-N-acetyl-D-glucosamine transaminase
Oxaloacetate + Glycine <=> Glyoxalate + L-Aspartate
  Glycine:oxaloacetate aminotransferase, rxn00276; EC 2.6.1.35; dG'0 2.5 +/- 0.0 kcal/mol (openTECR); KEGG R00373; MetaCyc 2.6.1.35-RXN; Rhea 17141, 17142, 17143, 17144; also called glycine-oxalacetate aminotransferase; glycine-oxaloacetate transaminase
2-Oxoglutarate + L-Lysine <=> L-Glutamate + Allysine
  L-Lysine:2-oxoglutarate 6-aminotransferase, rxn00317; EC 2.6.1.36; dG'0 -0.5 +/- 0.6 kcal/mol (eQuilibrator); KEGG R00457; MetaCyc L-LYSINE-AMINOTRANSFERASE-RXN; Rhea 21200, 21201, 21202, 21203; also called L-lysine 6-transaminase; L-lysine-alpha-ketoglutarate 6-aminotransferase; L-lysine-alpha-ketoglutarate aminotransferase; lysine 6-aminotransferase
Pyruvate + Ciliatine <=> L-Alanine + Phosphonoacetaldehyde
  (2-Aminoethyl)phosphonate:pyruvate aminotransferase, rxn02900; EC 2.6.1.37; dG'0 0.4 +/- 0.0 kcal/mol (openTECR); KEGG R04152; MetaCyc 2.6.1.37-RXN; BiGG 2AEPPNAT, 2AMIPYT; Rhea 17021, 17022, 17023, 17024; also called (2-aminoethyl)phosphonate aminotransferase; (2-aminoethyl)phosphonate transaminase; (2-aminoethyl)phosphonic acid aminotransferase; 2-aminoethylphosphonate aminotransferase
2-Oxoglutarate + L-Histidine <=> L-Glutamate + Imidazole pyruvate
  L-histidine:2-oxoglutarate aminotransferase, rxn00862; EC 2.6.1.38; dG'0 -0.5 +/- 0.4 kcal/mol (eQuilibrator); KEGG R01161; MetaCyc HISTTRANSAM-RXN; Rhea 16565, 16566, 16567, 16568; also called histidine aminotransferase; histidine transaminase; histidine-2-oxoglutarate aminotransferase
2-Oxoglutarate + L-2-Aminoadipate <=> L-Glutamate + 2-Oxoadipate
  L-2-aminoadipate:2-oxoglutarate aminotransferase, rxn01423; EC 2.6.1.39; dG'0 -0.2 +/- 0.0 kcal/mol (openTECR); KEGG R01939; MetaCyc 2-AMINOADIPATE-AMINOTRANSFERASE-RXN; BiGG AATA, U51; Rhea 12601, 12602, 12603, 12604; also called 2-aminoadipate aminotransferase; 2-aminoadipate transaminase; 2-aminoadipic aminotransferase; alpha-aminoadipate aminotransferase
2-Oxoglutarate + L-2-Aminoadipate <=> L-Glutamate + 2-Oxoadipate
  2-aminoadipic aminotransferase, rxn17384; EC 2.6.1.39; dG'0 -0.2 +/- 0.0 kcal/mol (openTECR); KEGG R01939; MetaCyc 2-AMINOADIPATE-AMINOTRANSFERASE-RXN; BiGG AATA, U51; Rhea 12601, 12602, 12603, 12604; also called 2-aminoadipate aminotransferase; 2-aminoadipate transaminase; L-2-Aminoadipate:2-oxoglutarate aminotransferase; L-2-aminoadipate:2-oxoglutarate aminotransferase; obsolete duplicate of rxn01423
2-Oxoglutarate + alpha-aminoadipate <=> L-Glutamate + 2-Oxoadipate
  2-aminoadipate aminotransferase, rxn33144; EC 2.6.1.39; not balanced as written (CPDFORMERROR)
2-Oxoglutarate + D-3-Amino-isobutanoate <=> L-Glutamate + 3-Oxo-2-methylpropanoate
  (R)-3-Amino-2-methylpropanoate:2-oxoglutarate aminotransferase, rxn01481; EC 2.6.1.40; dG'0 -0.4 +/- 0.5 kcal/mol (eQuilibrator)
Pyruvate + D-3-Amino-isobutanoate <=> L-Alanine + 3-Oxo-2-methylpropanoate
  (R)-3-Amino-2-methylpropanoate:pyruvate aminotransferase, rxn01482; EC 2.6.1.40; dG'0 -0.4 +/- 0.5 kcal/mol (eQuilibrator); KEGG R02050; Rhea 18393, 18394, 18395, 18396
Pyruvate + D-3-Amino-isobutanoate <=> L-Alanine + (S)-Methylmalonate semialdehyde
  (R)-3-Amino-2-methylpropanoate:pyruvate aminotransferase, rxn15297; EC 2.6.1.40; dG'0 -0.1 +/- 0.5 kcal/mol (eQuilibrator); KEGG R02050; MetaCyc 2.6.1.40-RXN; also called (R)-3-amino-2-methylpropionate transaminase; (R)-3-amino-2-methylpropionate--pyruvate aminotransferase; (R)-3-amino-2-methylpropionate-pyruvate transaminase; D-3-aminoisobutyrate--pyruvate aminotransferase
Pyruvate + D-3-Amino-isobutanoate <=> L-Alanine + (S)-Methylmalonate semialdehyde
  (R)-3-amino-2-methylpropionate--pyruvate aminotransferase, rxn27522; EC 2.6.1.40; dG'0 -0.1 +/- 0.5 kcal/mol (eQuilibrator); KEGG R02050; MetaCyc 2.6.1.40-RXN; also called (R)-3-Amino-2-methylpropanoate:pyruvate aminotransferase; (R)-3-amino-2-methylpropanoate:pyruvate aminotransferase; (R)-3-amino-2-methylpropionate transaminase; (R)-3-amino-2-methylpropionate-pyruvate transaminase; obsolete duplicate of rxn15297
Pyruvate + D-Methionine <=> L-Alanine + 4-methylthio 2-oxobutyrate
  D-Methionine:pyruvate aminotransferase, rxn02153; EC 2.6.1.41; dG'0 -1.7 +/- 0.5 kcal/mol (eQuilibrator); KEGG R03001; MetaCyc 2.6.1.41-RXN; Rhea 23836, 23837, 23838, 23839; also called D-methionine aminotransferase; D-methionine transaminase; D-methionine-pyruvate transaminase
2-Oxoglutarate + L-Leucine <=> L-Glutamate + 4MOP
  L-Leucine:2-oxoglutarate aminotransferase, rxn00806; EC 2.6.1.42, 2.6.1.6, 2.6.1.67; dG'0 -0.4 +/- 0.1 kcal/mol (openTECR); KEGG R01090; MetaCyc BRANCHED-CHAINAMINOTRANSFERLEU-RXN, LEUCINE-AMINOTRANSFERASE-RXN; BiGG BAT1_1, BAT2_3, LEUTA, LEUTAi, LEUTAm; Rhea 18321, 18322, 18323, 18324; also called Branched-chain-amino-acid aminotransferase; L-branched chain amino acid aminotransferase; Transaminase B; branched-chain amino acid aminotransferase
2-Oxoglutarate + L-Valine <=> L-Glutamate + 3-Methyl-2-oxobutanoate
  L-Valine:2-oxoglutarate aminotransferase, rxn00903; EC 2.6.1.42, 2.6.1.6; KEGG R01214; MetaCyc BRANCHED-CHAINAMINOTRANSFERVAL-RXN; BiGG BAT2_2, VALTA, VALTAim; Rhea 24813, 24814, 24815, 24816; also called Transaminase B; Valine transaminase; valine aminotransferase; valine transaminase
2-Oxoglutarate + L-Isoleucine <=> L-Glutamate + 3MOP
  L-Isoleucine:2-oxoglutarate aminotransferase, rxn01575; EC 2.6.1.42; KEGG R02199; MetaCyc BRANCHED-CHAINAMINOTRANSFERILEU-RXN; BiGG BAT1_2, BAT2_1, ILETA, ILETAm; Rhea 24801, 24802, 24803, 24804; also called Branched-chain-amino-acid aminotransferase; Isoleucine transaminase; Transaminase B; isoleucine aminotransferase
2-Oxoglutarate + L-Isoleucine <=> L-Glutamate + 3MOP
  Isoleucine transaminase, rxn19240; EC 2.6.1.42; KEGG R02199; MetaCyc BRANCHED-CHAINAMINOTRANSFERILEU-RXN; BiGG BAT1_2, BAT2_1, ILETA, ILETAm; Rhea 24801, 24802, 24803, 24804; also called Branched-chain-amino-acid aminotransferase; L-Isoleucine:2-oxoglutarate aminotransferase; Transaminase B; isoleucine aminotransferase; obsolete duplicate of rxn01575, rxn27737, rxn38053
2-Oxoglutarate + L-Leucine <=> L-Glutamate + 4MOP
  branched-chain-amino-acid transaminase, rxn19241; EC 2.6.1.42, 2.6.1.6, 2.6.1.67; dG'0 -0.4 +/- 0.1 kcal/mol (openTECR); KEGG R01090; MetaCyc BRANCHED-CHAINAMINOTRANSFERLEU-RXN, LEUCINE-AMINOTRANSFERASE-RXN; BiGG BAT1_1, BAT2_3, LEUTA, LEUTAi, LEUTAm; Rhea 18321, 18322, 18323, 18324; also called Branched-chain-amino-acid aminotransferase; L-Leucine:2-oxoglutarate aminotransferase; L-branched chain amino acid aminotransferase; Transaminase B; obsolete duplicate of rxn00806, rxn27738, rxn38054
2-Oxoglutarate + L-Valine <=> L-Glutamate + 3-Methyl-2-oxobutanoate
  Valine transaminase, rxn19242; EC 2.6.1.42, 2.6.1.6; KEGG R01214; MetaCyc BRANCHED-CHAINAMINOTRANSFERVAL-RXN; BiGG BAT2_2, VALTA, VALTAim; Rhea 24813, 24814, 24815, 24816; also called L-Valine:2-oxoglutarate aminotransferase; Transaminase B; valine aminotransferase; valinetransaminase; obsolete duplicate of rxn00903, rxn27739, rxn38055
2-Oxoglutarate + L-Isoleucine <=> L-Glutamate + 3MOP
  Isoleucine transaminase, rxn27737; EC 2.6.1.42; KEGG R02199; MetaCyc BRANCHED-CHAINAMINOTRANSFERILEU-RXN; BiGG BAT1_2, BAT2_1, ILETA, ILETAm; Rhea 24801, 24802, 24803, 24804; also called Branched-chain-amino-acid aminotransferase; L-Isoleucine:2-oxoglutarate aminotransferase; Transaminase B; isoleucine aminotransferase; obsolete duplicate of rxn01575, rxn19240, rxn38053
2-Oxoglutarate + L-Leucine <=> L-Glutamate + 4MOP
  branched-chain-amino-acid transaminase, rxn27738; EC 2.6.1.42, 2.6.1.6, 2.6.1.67; dG'0 -0.4 +/- 0.1 kcal/mol (openTECR); KEGG R01090; MetaCyc BRANCHED-CHAINAMINOTRANSFERLEU-RXN, LEUCINE-AMINOTRANSFERASE-RXN; BiGG BAT1_1, BAT2_3, LEUTA, LEUTAi, LEUTAm; Rhea 18321, 18322, 18323, 18324; also called Branched-chain-amino-acid aminotransferase; L-Leucine:2-oxoglutarate aminotransferase; L-branched chain amino acid aminotransferase; Transaminase B; obsolete duplicate of rxn00806, rxn19241, rxn38054
2-Oxoglutarate + L-Valine <=> L-Glutamate + 3-Methyl-2-oxobutanoate
  Valine transaminase, rxn27739; EC 2.6.1.42, 2.6.1.6; KEGG R01214; MetaCyc BRANCHED-CHAINAMINOTRANSFERVAL-RXN; BiGG BAT2_2, VALTA, VALTAim; Rhea 24813, 24814, 24815, 24816; also called L-Valine:2-oxoglutarate aminotransferase; Transaminase B; valine aminotransferase; valinetransaminase; obsolete duplicate of rxn00903, rxn19242, rxn38055
2-Oxoglutarate + L-Isoleucine <=> L-Glutamate + 3-Methyl-2-oxopentanoate
  branched-chain amino acid aminotransferase, rxn31232; EC 2.6.1.42
L-Glutamate + 3-Methyl-2-oxobutanoate <=> 2-Oxoglutarate + Valine
  Branched Chain Amino Acid Aminotransferase, rxn33935; EC 2.6.1.42; dG'0 1.6 +/- 0.5 kcal/mol (eQuilibrator)
2-Oxoglutarate + L-Isoleucine <=> L-Glutamate + 3MOP
  Isoleucine transaminase, rxn38053; EC 2.6.1.42; KEGG R02199; MetaCyc BRANCHED-CHAINAMINOTRANSFERILEU-RXN; BiGG BAT1_2, BAT2_1, ILETA, ILETAm; Rhea 24801, 24802, 24803, 24804; also called Branched-chain-amino-acid aminotransferase; L-Isoleucine:2-oxoglutarate aminotransferase; Transaminase B; isoleucine aminotransferase; obsolete duplicate of rxn01575, rxn19240, rxn27737
2-Oxoglutarate + L-Leucine <=> L-Glutamate + 4MOP
  BRANCHED-CHAINAMINOTRANSFERLEU-RXN.e, rxn38054; EC 2.6.1.42, 2.6.1.6, 2.6.1.67; dG'0 -0.4 +/- 0.1 kcal/mol (openTECR); KEGG R01090; MetaCyc BRANCHED-CHAINAMINOTRANSFERLEU-RXN, LEUCINE-AMINOTRANSFERASE-RXN; BiGG BAT1_1, BAT2_3, LEUTA, LEUTAi, LEUTAm; Rhea 18321, 18322, 18323, 18324; also called Branched-chain-amino-acid aminotransferase; L-Leucine:2-oxoglutarate aminotransferase; L-branched chain amino acid aminotransferase; Transaminase B; obsolete duplicate of rxn00806, rxn19241, rxn27738
2-Oxoglutarate + L-Valine <=> L-Glutamate + 3-Methyl-2-oxobutanoate
  Valine transaminase, rxn38055; EC 2.6.1.42, 2.6.1.6; KEGG R01214; MetaCyc BRANCHED-CHAINAMINOTRANSFERVAL-RXN; BiGG BAT2_2, VALTA, VALTAim; Rhea 24813, 24814, 24815, 24816; also called L-Valine:2-oxoglutarate aminotransferase; Transaminase B; valine aminotransferase; valinetransaminase; obsolete duplicate of rxn00903, rxn19242, rxn27739
Pyruvate + 5-Aminolevulinate <=> L-Alanine + 4,5-Dioxopentanoate
  5-Aminolevulinate:pyruvate aminotransferase, rxn01628; EC 2.6.1.43; dG'0 0.0 +/- 0.5 kcal/mol (eQuilibrator); KEGG R02271; MetaCyc AMINOLEVULINATE-AMINOTRANSFERASE-RXN; Rhea 12480, 12481, 12482, 12483; also called 4,5-dioxovalerate aminotransferase; 4,5-dioxovaleric acid aminotransferase; 4,5-dioxovaleric acid transaminase; 4,5-dioxovaleric transaminase
L-Alanine + Glyoxalate <=> Pyruvate + Glycine
  L-Alanine:glyoxylate aminotransferase, rxn00272; EC 2.6.1.44; dG'0 -1.8 +/- 0.4 kcal/mol (eQuilibrator); KEGG R00369; MetaCyc ALANINE--GLYOXYLATE-AMINOTRANSFERASE-RXN; BiGG AGT, AGTi, YFL030W; Rhea 24248, 24249, 24250, 24251; also called Alanine--glyoxylate aminotransferase; Alanine--glyoxylate aminotransferase 1; L-alanine-glycine transaminase; alanine-glyoxylate aminotransferase
L-Alanine + Glyoxalate <=> Pyruvate + Glycine
  Alanine--glyoxylate aminotransferase, rxn27694; EC 2.6.1.44; dG'0 -1.8 +/- 0.4 kcal/mol (eQuilibrator); KEGG R00369; MetaCyc ALANINE--GLYOXYLATE-AMINOTRANSFERASE-RXN; BiGG AGT, AGTi, YFL030W; Rhea 24248, 24249, 24250, 24251; also called Alanine--glyoxylate aminotransferase 1; L-Alanine:glyoxylate aminotransferase; L-alanine-glycine transaminase; L-alanine:glyoxylate aminotransferase; obsolete duplicate of rxn00272, rxn27695, rxn32557
L-Alanine + Glyoxalate <=> Pyruvate + Glycine
  L-alanine-glycine transaminase, rxn27695; EC 2.6.1.44; dG'0 -1.8 +/- 0.4 kcal/mol (eQuilibrator); KEGG R00369; MetaCyc ALANINE--GLYOXYLATE-AMINOTRANSFERASE-RXN; BiGG AGT, AGTi, YFL030W; Rhea 24248, 24249, 24250, 24251; also called Alanine--glyoxylate aminotransferase; Alanine--glyoxylate aminotransferase 1; L-Alanine:glyoxylate aminotransferase; L-alanine:glyoxylate aminotransferase; obsolete duplicate of rxn00272, rxn27694, rxn32557
L-Alanine + Glyoxalate <=> Pyruvate + Glycine
  Alanine--glyoxylate aminotransferase, rxn32557; EC 2.6.1.44; dG'0 -1.8 +/- 0.4 kcal/mol (eQuilibrator); KEGG R00369; MetaCyc ALANINE--GLYOXYLATE-AMINOTRANSFERASE-RXN; BiGG AGT, AGTi, YFL030W; Rhea 24248, 24249, 24250, 24251; also called Alanine--glyoxylate aminotransferase 1; L-Alanine:glyoxylate aminotransferase; L-alanine-glycine transaminase; L-alanine:glyoxylate aminotransferase; obsolete duplicate of rxn00272, rxn27694, rxn27695
Glyoxalate + Alanine <=> Pyruvate + Glycine
  Alanine-Glyoxylate Aminotransferase, rxn33941; EC 2.6.1.44; dG'0 -2.7 +/- 0.6 kcal/mol (eQuilibrator)
Glyoxalate + Alanine <=> Pyruvate + Glycine
  Alanine-Glyoxylate Aminotransferase, rxn33942; EC 2.6.1.44; dG'0 -2.7 +/- 0.6 kcal/mol (eQuilibrator); obsolete duplicate of rxn33941
Glyoxalate + L-Serine <=> Glycine + Hydroxypyruvate
  L-Serine:glyoxylate aminotransferase, rxn00424; EC 2.6.1.45; dG'0 -0.8 +/- 0.4 kcal/mol (eQuilibrator); KEGG R00588; MetaCyc SERINE--GLYOXYLATE-AMINOTRANSFERASE-RXN, SERINE-GLYOXYLATE-AMINOTRANSFERASE-RXN; Rhea 19125, 19126, 19127, 19128; also called SGAT; Serine--glyoxylate aminotransferase; serine-glyoxylate transaminase
Glyoxalate + L-Serine <=> Glycine + Hydroxypyruvate
  SERINE-GLYOXYLATE-AMINOTRANSFERASE-RXN.m, rxn28985; EC 2.6.1.45; dG'0 -0.8 +/- 0.4 kcal/mol (eQuilibrator); KEGG R00588; MetaCyc SERINE--GLYOXYLATE-AMINOTRANSFERASE-RXN, SERINE-GLYOXYLATE-AMINOTRANSFERASE-RXN; Rhea 19125, 19126, 19127, 19128; also called L-Serine:glyoxylate aminotransferase; L-serine:glyoxylate aminotransferase; SGAT; Serine--glyoxylate aminotransferase; obsolete duplicate of rxn00424, rxn28986, rxn33134
Glyoxalate + L-Serine <=> Glycine + Hydroxypyruvate
  serine-glyoxylate transaminase, rxn28986; EC 2.6.1.45; dG'0 -0.8 +/- 0.4 kcal/mol (eQuilibrator); KEGG R00588; MetaCyc SERINE--GLYOXYLATE-AMINOTRANSFERASE-RXN, SERINE-GLYOXYLATE-AMINOTRANSFERASE-RXN; Rhea 19125, 19126, 19127, 19128; also called L-Serine:glyoxylate aminotransferase; L-serine:glyoxylate aminotransferase; SGAT; Serine--glyoxylate aminotransferase; obsolete duplicate of rxn00424, rxn28985, rxn33134
Glyoxalate + L-Serine <=> Glycine + Hydroxypyruvate
  Serine--glyoxylate aminotransferase, rxn33134; EC 2.6.1.45; dG'0 -0.8 +/- 0.4 kcal/mol (eQuilibrator); KEGG R00588; MetaCyc SERINE--GLYOXYLATE-AMINOTRANSFERASE-RXN, SERINE-GLYOXYLATE-AMINOTRANSFERASE-RXN; Rhea 19125, 19126, 19127, 19128; also called L-Serine:glyoxylate aminotransferase; L-serine:glyoxylate aminotransferase; SGAT; serine-glyoxylate transaminase; obsolete duplicate of rxn00424, rxn28985, rxn28986
Pyruvate + L-2,4-Diaminobutyrate <=> L-Alanine + L-Aspartate4-semialdehyde
  L-2,4-Diaminobutanoate:pyruvate aminotransferase, rxn01645; EC 2.6.1.46; KEGG R02293; MetaCyc 2.6.1.46-RXN; Rhea 12380, 12381, 12382, 12383; also called L-diaminobutyric acid transaminase; diaminobutyrate-pyruvate aminotransferase; diaminobutyrate-pyruvate transaminase
Pyruvate + Aminomalonate <=> L-Alanine + Oxomalonate
  L-Alanine:oxomalonate aminotransferase, rxn02127; EC 2.6.1.47; dG'0 -2.0 +/- 0.5 kcal/mol (eQuilibrator); KEGG R02970; MetaCyc 2.6.1.47-RXN; Rhea 18809, 18810, 18811, 18812; also called L-alanine-ketomalonate transaminase; alanine-ketomalonate (mesoxalate) transaminase; alanine-oxomalonate aminotransferase; alanine-oxomalonate transaminase
2-Oxoglutarate + 5-Aminopentanoate <=> L-Glutamate + 5-Oxopentanoate
  5-Aminopentanoate:2-oxoglutarate aminotransferase, rxn01631; EC 2.6.1.48; dG'0 -0.1 +/- 0.5 kcal/mol (eQuilibrator); KEGG R02274; MetaCyc VAGL-RXN; BiGG APTNAT; Rhea 10212, 10213, 10214, 10215; also called 5-aminovalerate aminotransferase; 5-aminovalerate transaminase; delta-aminovalerate aminotransferase; delta-aminovalerate transaminase
2-Oxoglutarate + L-Dopa <=> L-Glutamate + 3-(3,4-Dihydroxyphenyl)pyruvate
  3,4-Dihydroxy-L-phenylalanine:2-oxoglutarate aminotransferase, rxn01496; EC 2.6.1.49; dG'0 -1.6 +/- 0.5 kcal/mol (eQuilibrator); KEGG R02077; MetaCyc 2.6.1.49-RXN; Rhea 15273, 15274, 15275, 15276; also called DOPA 2-oxoglutarate aminotransferase; DOPAATS; Dihydroxyphenylalanine aminotransferase; L-dopa transaminase
2-Oxoglutarate + L-Dopa <=> L-Glutamate + 3-(3,4-Dihydroxyphenyl)pyruvate
  Dihydroxyphenylalanine aminotransferase, rxn31987; EC 2.6.1.49; dG'0 -1.6 +/- 0.5 kcal/mol (eQuilibrator); KEGG R02077; MetaCyc 2.6.1.49-RXN; Rhea 15273, 15274, 15275, 15276; also called 3,4-Dihydroxy-L-phenylalanine:2-oxoglutarate aminotransferase; 3,4-dihydroxy-L-phenylalanine:2-oxoglutarate aminotransferase; DOPA 2-oxoglutarate aminotransferase; DOPAATS; obsolete duplicate of rxn01496
L-Glutamine + 2-Inosose <=> 2-Oxoglutaramate + scyllo-Inosamine
  L-Glutamine:2,4,6/3,5-pentahydroxycyclohexanone aminotransferase, rxn02006; EC 2.6.1.50; KEGG R02781; MetaCyc 2.6.1.50-RXN; Rhea 22920, 22921, 22922, 22923
L-Glutamine + 1-Keto-D-chiro-inositol <=> 2-Oxoglutaramate + scyllo-Inosamine
  glutamine-scyllo-inositol transaminase, rxn17653; EC 2.6.1.50; MetaCyc 2.6.1.50-RXN; also called L-glutamine-keto-scyllo-inositol aminotransferase; L-glutamine-scyllo-inosose transaminase; L-glutamine:2,4,6/3,5-pentahydroxycyclohexanone aminotransferase; glutamine scyllo-inosose aminotransferase
Pyruvate + L-Serine <=> L-Alanine + Hydroxypyruvate
  L-Serine:pyruvate aminotransferase, rxn00422; EC 2.6.1.51; dG'0 1.1 +/- 0.2 kcal/mol (openTECR); KEGG R00585; MetaCyc SERINE--PYRUVATE-AMINOTRANSFERASE-RXN; BiGG SPA; Rhea 22852, 22853, 22854, 22855; also called SPT; Serine--pyruvate aminotransferase; hydroxypyruvate:L-alanine transaminase; serine-pyruvate aminotransferase,
Pyruvate + L-Serine <=> L-Alanine + Hydroxypyruvate
  serine-pyruvate transaminase, rxn27104; EC 2.6.1.51; dG'0 1.1 +/- 0.2 kcal/mol (openTECR); KEGG R00585; MetaCyc SERINE--PYRUVATE-AMINOTRANSFERASE-RXN; BiGG SPA; Rhea 22852, 22853, 22854, 22855; also called L-Serine:pyruvate aminotransferase; L-serine:pyruvate aminotransferase; SPT; Serine--pyruvate aminotransferase; obsolete duplicate of rxn00422, rxn28984, rxn33642
Pyruvate + L-Serine <=> L-Alanine + Hydroxypyruvate
  SERINE--PYRUVATE-AMINOTRANSFERASE-RXN.x, rxn28984; EC 2.6.1.51; dG'0 1.1 +/- 0.2 kcal/mol (openTECR); KEGG R00585; MetaCyc SERINE--PYRUVATE-AMINOTRANSFERASE-RXN; BiGG SPA; Rhea 22852, 22853, 22854, 22855; also called L-Serine:pyruvate aminotransferase; L-serine:pyruvate aminotransferase; SPT; Serine--pyruvate aminotransferase; obsolete duplicate of rxn00422, rxn27104, rxn33642
Pyruvate + L-Serine <=> L-Alanine + Hydroxypyruvate
  Serine--pyruvate aminotransferase, rxn33642; EC 2.6.1.51; dG'0 1.1 +/- 0.2 kcal/mol (openTECR); KEGG R00585; MetaCyc SERINE--PYRUVATE-AMINOTRANSFERASE-RXN; BiGG SPA; Rhea 22852, 22853, 22854, 22855; also called L-Serine:pyruvate aminotransferase; L-serine:pyruvate aminotransferase; SPT; hydroxypyruvate:L-alanine transaminase; obsolete duplicate of rxn00422, rxn27104, rxn28984
2-Oxoglutarate + phosphoserine <=> L-Glutamate + 3-Phosphonooxypyruvate
  3-Phosphoserine:2-oxoglutarate aminotransferase, rxn02914; EC 2.6.1.52; dG'0 2.8 +/- 0.5 kcal/mol (openTECR); KEGG R04173; MetaCyc PSERTRANSAM-RXN; BiGG PSERT, PSERTr, SER1_1; Rhea 14329, 14330, 14331, 14332; also called 3-O-phospho-L-serine:2-oxoglutarate aminotransferase; 3-phosphoserine aminotransferase; 3PHP transaminase; L-phosphoserine aminotransferase
2-Oxoglutarate + 4-(Phosphonooxy)-threonine <=> L-Glutamate + 2-Oxo-3-hydroxy-4-phosphobutanoate
  O-Phospho-4-hydroxy-L-threonine:2-oxoglutarate aminotransferase, rxn03445; EC 2.6.1.52; dG'0 -2.3 +/- 0.5 kcal/mol (eQuilibrator); KEGG R05085; BiGG OHPBAT, SER1_2; Rhea 16573, 16574, 16575, 16576; also called phosphohydroxythreonine transaminase